Pathway figure: Cardiac robustness regulated by reactive sulfur species
Paper: Cardiac robustness regulated by reactive sulfur species. Akiyuki Nishimura, et al. J Clin Biochem Nutr. 2022 Jan;70(1):1-6. PMC8764107, F1

Caption: The scheme of metabolic pathway of persulfides and sulfides. Enzymes are shown in gray background. Cys-SH, cysteine; Cys-SSH, cysteine persulfide; Cys-SS-Cys, cystine; protein-SSH, protein persulfide; H2S/HS−, hydrogen sulfide/hydrogen sulfide anion; GSH, glutathione; GSSH, glutathione persulfide; SO32−, sulfite; SO42−, sulfate; CARS, cysteinyl-tRNA synthetase; CBS, cystathionine β-synthase; CSE, cystathionine γ-lyase, SQR, sulfide quinone reductase; ETHE1, ethylmalonic encephalopathy protein 1; SO, sulfite oxidase.
